# Encephalitozoon infection
KEGG disease H01336
Category: Fungal infectious disease

The genus Encephalitozoon are spore-forming obligate intracellular microsporidian parasites that infect a wide range of organisms, including protists, invertebrates, humans, and many other vertebrates and known as opportunistic pathogen associated with immunocompromised individuals. Major symptoms include a life-threatening chronic diarrhea and systemic disease. The transmission routes may involve person-to-person as well as waterborne or foodborne, especially in developing countries with poor sanitation. E. intestinalis is recognized as one of the most frequently identified microsporidia in humans.

Pathogens
  Encephalitozoon cuniculi
  Encephalitozoon intestinalis

Classification
  Human diseases in ICD-11 classification > 01 Certain infectious or parasitic diseases > Parasitic diseases > Nonintestinal protozoal diseases > 1F58  Microsporidiosis
  Genome-based classification of infectious diseases > Fungal infections (mycosis) > Infections caused by other fungi

Cross-references
  ICD-11: 1F58
  MeSH: D016890

References
  Katinka MD et al. Genome sequence and gene compaction of the eukaryote parasite Encephalitozoon cuniculi. Nature 414:450-3 (2001) doi:10.1038/35106579
  Ojuromi OT et al. Identification and characterization of microsporidia from fecal samples of HIV-positive patients from Lagos, Nigeria. PLoS One 7:e35239 (2012) doi:10.1371/journal.pone.0035239
  Velasquez JN et al. First case report of infection caused by Encephalitozoon intestinalis in a domestic cat and a patient with AIDS. Vet Parasitol 190:583-6 (2012) doi:10.1016/j.vetpar.2012.06.034
  Corradi N et al. The complete sequence of the smallest known nuclear genome from the microsporidian Encephalitozoon intestinalis. Nat Commun 1:77 (2010) doi:10.1038/ncomms1082
